Compound: 25-Hydroxycholesterol
KEGG compound C15519
Also called: Cholest-5-ene-3beta,25-diol

[Properties]
  Formula: C27H46O2
  Exact mass: 402.3498
  Mol weight: 402.65

[Reactions]
  25-Hydroxycholesterol + [Reduced NADPH---hemoprotein reductase] + Oxygen <=> Cholest-5-ene-3beta,7alpha,25-triol + [Oxidized NADPH---hemoprotein reductase] + H2O (R07209, EC 1.14.14.29)
  Cholesterol + Reduced acceptor + Oxygen <=> 25-Hydroxycholesterol + Acceptor + H2O (R07218, EC 1.14.99.38)

[Pathways]
  Primary bile acid biosynthesis (map00120)
  Efferocytosis (map04148)

[Networks]
  Efferocytosis (nt06535)

[Classification]
  Lipids > ST  Sterol lipids > ST01 Sterols > ST0101 Cholesterol and derivatives

[Cross-references]
  CAS: 2140-46-7
  PubChem: 17396511
  ChEBI: 42977
  LIPIDMAPS: LMST01010018
  PDB-CCD: HC3[PDBj]
  J-GLOBAL: J80.397I
